Diagram illustrates the role of AMF in promoting proline biosynthesis in plants
Arbuscular mycorrhizal fungi as integrative modulators of plant tolerance to drought, salinity, and heavy metal stress: mechanistic insights and future directions. Mutaz Mohammed Abdallah, et al. J Genet Eng Biotechnol. 2026 Mar;24(1). PMC12800515, F2

The diagram illustrates the role of AMF in promoting proline biosynthesis in plants. Proline is synthesized in the cytoplasm and chloroplasts via pathways involving enzymes such as pyrroline-5-carboxylate synthase (P5CS) and pyrroline-5-carboxylate reductase (P5CR), which convert glutamate into proline. Degradation of proline occurs in mitochondria through proline dehydrogenase (PDH) and ornithine aminotransferase (OAT), yielding intermediates like ketoglutarate (KG). The proline transporter (ProT) facilitates the movement of proline between organelles. Additionally, the figure highlights γ-polyglutamic acid (γ-PGA) as a factor enhancing drought resilience in Brassica napus. This process involves upregulating the expression of genes BnNCED3, BnZEP, and BnAAO4, which stimulate the biosynthesis of abscisic acid (ABA). Solid arrows denote activation or promotion, while dashed arrows indicate inhibitory effects (Figure generated using Biorender (https://www.biorender.com/)
